MNXR155369: Efflux of cerivastatin by P-gp or BCRP from the enterocytes into lumen

Reaction: H(+) (MNXM1) [side 1] + ADP (MNXM40333) [side 1] + Cerivastatin (MNXM744665) [side 2] + phosphate (MNXM9) [side 1] = ATP (MNXM3) [side 1] + Cerivastatin (MNXM744665) [side 1] + H2O (WATER) [side 1]
Mass and charge balanced. Transport between compartments.
Compounds:
- H(+) (MNXM1; mnx:PROTON), H, charge 1, SMILES [H+]
- ADP (MNXM40333; chebi:456216), C10H12N5O10P2, charge -3, SMILES NC1=NC=NC2=C1N=CN2[C@@H]1O[C@H](COP(=O)([O-])OP(=O)([O-])[O-])[C@@H](O)[C@H]1O
- Cerivastatin (MNXM744665; biggM:crvs), C25H31FNNaO5, charge 0, SMILES COCC1=C(C2=CC=C(F)C=C2)C(/C=C/C(O)CC(O)C(=O)O[Na])=C(C(C)C)N=C1C(C)C
- phosphate (MNXM9; chebi:43474), HO4P, charge -2, SMILES [H]OP(=O)([O-])[O-]
- ATP (MNXM3; chebi:30616), C10H12N5O13P3, charge -4, SMILES NC1=NC=NC2=C1N=CN2[C@@H]1O[C@H](COP(=O)([O-])OP(=O)([O-])OP(=O)([O-])[O-])[C@@H](O)[C@H]1O
- H2O (WATER; mnx:WATER), H2O, charge 0, SMILES [H]O[H]

The same reaction in each source database:
- BiGG CRVSATPtu (Efflux of cerivastatin by P-gp or BCRP from the enterocytes into lumen): ADP C10H12N5O10P2 [cytosol] + H+ [cytosol] + Phosphate [cytosol] + Cerivastatin [extracellular] = ATP C10H12N5O13P3 [cytosol] + H2O H2O [cytosol] + Cerivastatin [cytosol]
